Regulator: mifepristone
Type: chemical
Organism: Homo sapiens
Identifier: CHEBI:50692

Targets:
- mifepristone (chemical) up-regulates the activity of NR1I2 by chemical activation. PMID 9727070
- mifepristone (chemical) down-regulates the activity of NR3C1 by chemical inhibition. PMID 8282004
- mifepristone (chemical) down-regulates the activity of LIFR by chemical modification. PMID 36359879